DHTKD1: pathway-derived functional interactions
Reactome functional interaction network. Organism: Homo sapiens.

DHTKD1 acts on [catalysis, same complex] DLST.
DHTKD1 is functionally linked, without direction, to [same complex] DLD.